MNXR137547: mycolic-acid-conglomeration-flux

Reaction: Mycolate compounds (all) = keto-meroacid-2-mycolate
Not balanced or not checked.
Compounds:
- Mycolate compounds (all) (MNXM1934; biggM:rmyc)
- keto-meroacid-2-mycolate (MNXM8812; seedM:cpd16951)

The same reaction in each source database:
- ModelSEED rxn13506 (mycolic-acid-conglomeration-flux; MYCFLUX9): keto-meroacid-2-mycolate = mycolate compounds (all)
